Cell-free network communication in alcohol-associated disorders and liver metastasis
Role of cell-free network communication in alcohol-associated disorders and liver metastasis. Murali R Kuracha, et al. World J Gastroenterol. 2021 Nov 7;27(41):7080-7099. PMC8613644, F2

Exosome network analysis. Based on Ingenuity Pathway Analysis, distinct molecules from different tissues and cells can be involved in exosome secretion during cancer progression as well as in diagnostic functions. CRYAB: Chaperone alphaB-crystallin; CTTN: Cortactin; EXPH5: Exophilin 5; HGS: Hepatocyte growth factor; HPSE: Heparinase; HTT: Huntingtin protein; PLEC: Plectin; RAB27A: Ras-related protein Rab-27A; RAB27B: Ras-related protein Rab-27B; RAB2B: Ras-related protein Rab-2B; RAB5A: Ras-related protein Rab-5A; RAB7: Ras-related protein Rab-7; RAB9A: Ras-related protein Rab-9A; SDCBP: Syndecan binding protein; SYTL4: Synaptotagmin like 4; TGFA: Transforming growth factor alpha; ZFP36: Zinc finger protein 36; ADARB1: Adenosine deaminase RNA specific B1; AKT1S1: AKT1 Substrate 1.

Text mining of the figure suggests these Homo sapiens genes: AKT1S1, ADARB1, CRYAB, ZFP36, TGFA, CTTN, EXPH5, SYTL4, HGS, HPSE, SDCBP, HTT, RAB9A, PLEC, RAB2B, RAB27A, RAB27B
